Pathway figure: HER2-Positive Breast Cancer: Current Management of Early, Advanced, and Recurrent Disease
Paper: HER2-Positive Breast Cancer: Current Management of Early, Advanced, and Recurrent Disease. Rena Callahan, et al. Curr Opin Obstet Gynecol. ;23(1):37-43. PMC4307801, F1
Possible Homo sapiens genes, matched automatically to the figure's text: SRC, GRB2, PTEN, MTOR, BAD, CCND1
Possible Mus musculus genes, matched automatically to the figure's text: Src, Grb2, ras, Pten, Mtor, Bad, Ccnd1, Fasl

Caption: Ligand binding induces dimerization, leading to activation of the intracellular tyrosine kinase. On auto- and cross-phosporylation of the receptor complex, key downstream effectors are recruited. This figure illustrates a HER2-HER3 heterodimer, but HER2 can also form homodimers or heterodimerize with other members of the HER2 family. FKHR, forkhead in rhabdomyosarcoma; Grb2, growth factor receptor-bound protein 2; GSK-3, glycogen kinase synthase-3; MAPK, mitogen-activated protein kinase; mTOR, molecular target of rapamycin; PI3K, phospatidyl-inositol 3-kinase; PTEN, phosphatase and tensin homologue deleted on chromosome 10; SOS, son-of-sevenless guanine nucleotide exchange factor.
